Pathway figure: A schematic diagram illustrating the interactions between FLC and the photoperiod pathway in the leaf and meristem and the effect of vernalization on these interactions
Paper: The transcription factor FLC confers a flowering response to vernalization by repressing meristem competence and systemic signaling in Arabidopsis. Iain Searle, et al. Genes Dev. 2006 Apr 1;20(7):898-912. PMC1472290, F8

Caption: A schematic diagram illustrating the interactions between FLC and the photoperiod pathway in the leaf and meristem and the effect of vernalization on these interactions. Prior to vernalization (diagram on left), FLC acts in the leaf to repress transcription of FT and of other genes that are illustrated as X. In the meristem, FLC represses transcription of FD and of SOC1. Vernalization reduces FLC expression both in the leaf and the meristem. Removal of FLC from the leaves causes FT and X to be expressed. FT controls a systemic signal (shown in blue) that is required for SOC1 expression at the meristem. FT mRNA was recently proposed to move from the leaves to the meristem during floral induction (), and therefore this signal might be comprised of FT mRNA. FD is also required at the meristem for SOC1 expression, and because FT and FD interact (; ), this heterodimer might activate SOC1 expression directly or indirectly. FD expression at the meristem also rises during floral induction. The increase in FD expression does not require FT but is blocked by expression of FLC in the leaves. Therefore we propose that in the leaves, FLC blocks expression of X, which controls a second systemic signal (shown in red) that increases FD expression at the meristem. The reduction of FLC expression in the meristem during vernalization allows FD and SOC1 expression in the meristem to rise in response to the X signal and FT/FD, respectively.
